(Gal)1 (Glc)2
KEGG glycan G08333

[Properties]
* Mass: 504.4
* Composition: (Gal)1 (Glc)2

[Cross-references]
* CCSD
* GlyTouCan: G97340QI
* JCGGDB: JCGG-STR013912
